# Phd regulon

Organism: Salmonella enterica subsp. enterica serovar Typhimurium str. LT2
Source: CollecTF

Repressed targets (1):
- yhhV (STM3559), putative cytoplasmic protein: site TTGTACAT at NC_003197.1:3728563-3728570, Beta-gal reporter assay, Multiple sequence alignment (MSA), Site directed mutagenesis, PMID 15743936; site TTGTACAA at NC_003197.1:3728550-3728557, Beta-gal reporter assay, Multiple sequence alignment (MSA), PMID 15743936; site ATGTACAA at NC_003197.1:3728537-3728544, Beta-gal reporter assay, Multiple sequence alignment (MSA), PMID 15743936

Regulator gene: P40819, putative cytoplasmic protein
